A lipid-related gene of Homo sapiens (LIPID MAPS Proteome Database).

EC Number: 2.7.7.15
Summary: The protein encoded by this gene belongs to the cytidylyltransferase family. It is involved in the regulation of phosphatidylcholine biosynthesis. Several alternatively spliced transcript variants encoding different isoforms have been found for this gene. [provided by RefSeq, Sep 2009]
Catalytic Activity: CTP + phosphocholine = diphosphate + CDP- choline.
Function: Controls phosphatidylcholine synthesis.
Pathway: Phospholipid metabolism; phosphatidylcholine biosynthesis; phosphatidylcholine from phosphocholine: step 1/2.
Ptm: Extensively phosphorylated. The beta-1 isoform seems to be much less phosphorylated.
Similarity: Belongs to the cytidylyltransferase family.
Subcellular Location: Endoplasmic reticulum.
Tissue Specificity: Highly expressed in testis, placenta, brain, ovary and fetus.
KEGG pathways: Glycerophospholipid metabolism
Reactome pathways: Glycerophospholipid biosynthesis; Synthesis of PC
GO function: choline-phosphate cytidylyltransferase activity (TAS)
GO process: CDP-choline pathway (TAS); glycerophospholipid biosynthetic process (TAS); ovarian follicle development (IEA); phosphatidylcholine biosynthetic process (TAS); phospholipid metabolic process (TAS); small molecule metabolic process (TAS); spermatogenesis (IEA)
GO component: cytoplasm (TAS); endoplasmic reticulum membrane (TAS)
Domains: Cytidyltransferase-like domain; Rossmann-like alpha/beta/alpha sandwich fold

The entry described above is PCYT1B, phosphate cytidylyltransferase 1, choline, beta (Homo sapiens).